Long-chain fatty acid
KEGG compound C00638
Also called: Higher fatty acid

Properties
  Formula: C3H5O2R

Reactions
  ATP + Long-chain fatty acid + CoA <=> AMP + Diphosphate + Long-chain acyl-CoA (R00390, EC 6.2.1.3)
  ATP + Long-chain fatty acid + Acyl-carrier protein <=> AMP + Diphosphate + Long-chain acyl-[acyl-carrier protein] (R01406, EC 6.2.1.20)
  ATP + Long-chain fatty acid + [Protein]-L-cysteine <=> AMP + Diphosphate + [Protein]-S-(long-chain-acyl)-L-cysteine (R01407, EC 6.2.1.19)
  Long-chain-fatty-acyl ethyl ester + H2O <=> Long-chain fatty acid + Ethanol (R02682, EC 3.1.1.67)
  Acetyl-CoA + n Malonyl-CoA + 2n NADPH + 2n H+ <=> Long-chain fatty acid + n CO2 + 2n NADP+ + (n+1) CoA + n H2O (R05188, EC 2.3.1.85)
  Long-chain acyl-CoA + H2O <=> Long-chain fatty acid + CoA (R09450, EC 3.1.2.2)
  Long-chain aldehyde + Reduced FMN + Oxygen <=> Long-chain fatty acid + hn + FMN + H2O (R10551, EC 1.14.14.3)
  Long-chain fatty acid + hn <=> Long-chain alkane + CO2 (R11915, EC 4.1.1.106)
  Long-chain fatty acid + [Reduced NADPH---hemoprotein reductase] + Oxygen <=> omega-Hydroxy-long-chain fatty acid + [Oxidized NADPH---hemoprotein reductase] + H2O (R12072, EC 1.14.14.80)
  Long-chain acyl-[acyl-carrier protein] + H2O <=> Acyl-carrier protein + Long-chain fatty acid (R12329, EC 3.1.2.14, 3.1.2.21)

Pathways
  Fatty acid biosynthesis (map00061)
  Fatty acid elongation (map00062)
  Fatty acid degradation (map00071)
  Metabolic pathways (map01100)
  Biosynthesis of secondary metabolites (map01110)
  Adipocytokine signaling pathway (map04920)

Comment
  Generic compound in reaction hierarchy

Cross-references
  PubChem: 3911
